alpha-D-Glc-(1->3)-L-alpha-D-Hep-(1->3)-4-O-PO3(2-)-L-alpha-D-Hep-(1->5)-[alpha-Kdo-(2->4)]-alpha-Kdo-(2->6)-lipid A (cpd40118) in ModelSEED biochemistry

formula C130H229N2O59P3, charge -8; SMILES CCCCCCCCCCCCCC(=O)O[C@H](CCCCCCCCCCC)CC(=O)O[C@@H]1[C@@H](NC(=O)C[C@@H](CCCCCCCCCCC)OC(=O)CCCCCCCCCCC)[C@H](OC[C@H]2O[C@H](OP(=O)([O-])[O-])[C@H](NC(=O)C[C@H](O)CCCCCCCCCCC)[C@@H](OC(=O)C[C@H](O)CCCCCCCCCCC)[C@@H]2O)O[C@H](CO[C@]2(C(=O)[O-])C[C@@H](O[C@]3(C(=O)[O-])C[C@@H](O)[C@@H](O)[C@@H]([C@H](O)CO)O3)[C@@H](O[C@H]3O[C@H]([C@@H](O)CO)[C@@H](OP(=O)([O-])[O-])[C@H](O[C@H]4O[C@H]([C@@H](O)CO)[C@@H](O)[C@H](O[C@H]5O[C@H](CO)[C@@H](O)[C@H](O)[C@H]5O)[C@@H]4O)[C@@H]3O)[C@@H]([C@H](O)CO)O2)[C@H]1OP(=O)([O-])[O-]; InChIKey GBPUUSBSBGYHGL-LWVOWAJNSA-F

Synonyms: alpha-D-Glc-(1->3)-L-alpha-D-Hep-(1->3)-4-O-H2PO3-L-alpha-D-Hep-(1->5)-[alpha-Kdo-(2->4)]-alpha-Kdo-(2->6)-lipid A octaanion; alpha-D-Glc-(1->3)-L-alpha-D-Hep-(1->3)-4-O-H2PO3-L-alpha-D-Hep-(1->5)-[alpha-Kdo-(2->4)]-alpha-Kdo-(2->6)-lipid A(8-); glucosyl-heptosyl-4-phosphonatoheptosyl-(KDO)2-lipid A octaanion; glucosyl-heptosyl2-KDO2-lipid A-phosphate(8-)

ChEBI 61998

Formed in:
- ATP + alpha-D-Glc-(1->3)-L-alpha-D-Hep-(1->3)-L-alpha-D-Hep-(1->5)-[alpha-Kdo-(2->4)]-alpha-Kdo-(2->6)-lipid A => ADP + H+ + alpha-D-Glc-(1->3)-L-alpha-D-Hep-(1->3)-4-O-PO3(2-)-L-alpha-D-Hep-(1->5)-[alpha-Kdo-(2->4)]-alpha-Kdo-(2->6)-lipid A (rxn49917)
Consumed in:
- ADP-L-glycero-D-manno-heptose + alpha-D-Glc-(1->3)-L-alpha-D-Hep-(1->3)-4-O-PO3(2-)-L-alpha-D-Hep-(1->5)-[alpha-Kdo-(2->4)]-alpha-Kdo-(2->6)-lipid A => ADP + H+ + alpha-D-Glc-(1->3)-[L-alpha-D-Hep-(1->7)]-L-alpha-D-Hep-(1->3)-4-O-PO3(2-)-L-alpha-D-Hep-(1->5)-[alpha-Kdo-(2->4)]-alpha-Kdo-(2->6)-lipid A (rxn49918)